solasod-4-en-3-one (cpd46703) in ModelSEED biochemistry

formula C27H42NO2, charge 1, mass 412.634; SMILES C[C@@H]1CC[C@@]2([NH2+]C1)O[C@H]1C[C@H]3[C@@H]4CC=C5CC(=O)CC[C@]5(C)[C@H]4CC[C@@]3(C)[C@H]1[C@@H]2C; InChIKey ORMODAWSCPCRNN-KBJXEFJHSA-O

MetaCyc CPD-22268

Formed in:
- NADP + Solasodine <=> NADPH + H+ + solasod-4-en-3-one (rxn57373)
- NADP + solasod-3-one <=> NADPH + H+ + solasod-4-en-3-one (rxn59130)